EC 3.4.21.35: tissue kallikrein (BRENDA) (part 6 of 6)
Reaction: Preferential cleavage of Arg-/- bonds in small molecule substrates. Highly selective action to release kallidin (lysyl-bradykinin) from kininogen involves hydrolysis of Met-/- or Leu-/-. The rat enzyme is unusual in liberating bradykinin directly from autologous kininogens by cleavage at two Arg-/- bonds

Su, J.; Tang, Y.; Zhou, H.; Liu, L.; Dong, Q. Tissue kallikrein protects neurons from hypoxia/reoxygenation-induced cell injury through Homer1b/c (2012), Cell. Signal., 24, 2205-2215.
Organisms: Homo sapiens
Function: physiological function (tissue kallikrein reduces cell injury induced by oxygen and glucose deprivation/reoxygenation through activating and increasing the protein expression of Homer1b/c protein)
Source tissue: urine
Names used: Kailikang (commercial preparation)

Yao, Y.Y.; Fu, C.; Ma, G.S.; Feng, Y.; Shen, C.X.; Wu, G.Q.; Zhang, X.G.; Ding, J.D.; Tang, C.C.; Chen, Z.; Dai, Q.M.; Tong, J.Y.; Luo, D.; Zhu, J.; Zhi, H.; Li, Y.J.; Ju, C.W.; Lu, J.; Chao, J.; Chao, L. Tissue kallikrein is related to the severity of coronary artery disease (2013), Clin. Chim. Acta, 423, 90-98.
Organisms: Homo sapiens
Expression: up-regulated (patients with coronary artery disease and acute coronary syndrome have significantly elevated KLK1 levels)
Source tissue: blood plasma; macrophage
Application: medicine (high KLK1 levels are an independent predictor for coronary artery disease)
Names used: KLK1

Yao, Y.; Sheng, Z.; Li, Y.; Yan, F.; Fu, C.; Li, Y.; Ma, G.; Liu, N.; Chao, J.; Chao, L. Tissue kallikrein promotes cardiac neovascularization by enhancing endothelial progenitor cell functional capacity (2012), Hum. Gene Ther., 23, 859-870.
Organisms: Homo sapiens
Function: physiological function (tissue kallikrein promotes vessel growth by increasing the number of peripheral endothelial progenitor cells and enhancing their functional properties through the kinin B2 receptor-Akt signaling pathway. The enzyme reduces hypoxia-induced apoptosis of peripheral endothelial progenitor cells and increases cardiac function after myocardial infarction)
Cloning: expressed in ischemic mouse heart

Fukuhara, J.; Noda, K.; Murata, M.; Namba, S.; Kinoshita, S.; Dong, Z.; Ando, R.; Lennikov, A.; Kanda, A.; Ishida, S. Tissue kallikrein attenuates choroidal neovascularization via cleavage of vascular endothelial growth factor (2013), Invest. Ophthalmol. Vis. Sci., 54, 274-279.
Organisms: Rattus norvegicus
Natural substrates and products: vascular endothelial growth factor 164 + H2O -> ?
Function: physiological function (tissue kallikrein treatment significantly reduces monocyte chemoattractant protein-1, intercellular adhesion molecule-1, and interleukin-6 levels in retinal pigment epithelium-choroid complexes. Tissue kallikrein exhibits antiangiogenic properties by cleaving vascular endothelial growth factor 164 in a laser-induced choroidal neovascularization model)
Source tissue: urine

Wang, Z.; Han, X.; Cui, M.; Fang, K.; Lu, Z.; Dong, Q. Tissue kallikrein protects rat hippocampal CA1 neurons against cerebral ischemia/reperfusion-induced injury through the B2R-Raf-MEK1/2-ERK1/2 pathway (2014), J. Neurosci. Res., 92, 651-657.
Organisms: Rattus norvegicus
Function: physiological function (exogenous tissue kallikrein attenuates the cerebral ischemia/reperfusion induced rat hippocampal CA1 neurons injury through activating the beta-arrestin-2 assembled B2R-Raf-MEK1/2 signaling module)

Koumandou, V.L.; Scorilas, A. Evolution of the plasma and tissue kallikreins, and their alternative splicing isoforms (2013), PLoS ONE, 8, e68074.
Organisms: Homo sapiens
Natural substrates and products: low-molecular-weight kininogen + H2O -> kallidin + kinin

Yiu, W.H.; Wong, D.W.; Chan, L.Y.; Leung, J.C.; Chan, K.W.; Lan, H.Y.; Lai, K.N.; Tang, S.C. Tissue kallikrein mediates pro-inflammatory pathways and activation of protease-activated receptor-4 in proximal tubular epithelial cells (2014), PLoS One, 9, e88894.
Organisms: Homo sapiens
Function: malfunction (molecular knockdown of endogenous KLK1 expression attenuates advanced glycation end-products-induced interleukin-8 and intercellular adhesion molecule-1 productions in vitro); physiological function (up-regulation of KLK1 in tubular epithelial cells may mediate pro-inflammatory pathway and protease-activated receptor activation during diabetic nephropathy)
Expression: up-regulated (tissue kallikrein (KLK1) expression is up-regulated in human diabetic kidney tissue and induced by high glucose in human proximal tubular epithelial cells)
Names used: KLK1

Pathak, M.; Wong, S.S.; Dreveny, I.; Emsley, J. Structure of plasma and tissue kallikreins (2013), Thromb. Haemost., 110, 423-433.
Organisms: Homo sapiens
Protein: KLK1 (P06870)
Natural substrates and products: low-molecular-weight kininogen + H2O -> GMISLM + KRPPGFSPFR + SSRIG (product: KRPPGFSPFR is kallidin); semenogelin I + H2O -> KGISSQY + SNTE
Substrates and products: Abz-FRSSR-Q-EDDnp + H2O -> Abz-FR + SSR-Q-EDDnp; Abz-GFSPFRSLRI-Q-EDDnp + H2O -> Abz-GFSPFR + SLRI-Q-EDDnp; Abz-GFSPFRSSRI-Q-EDDnp + H2O -> Abz-GFSPFR + SSRI-Q-EDDnp; Abz-MISLMKLP-Q-EDDnp + H2O -> Abz-MISLM + KLP-Q-EDDnp; Abz-MISLMKRP-Q-EDDnp + H2O -> Abz-MISLM + KRP-Q-EDDnp; KLK1 shows substrate specificity with Tyr and Arg preferred at P1 and Ser at P1'
KM: 0.0002 mM for Abz-GFSPFRSSRI-Q-EDDnp (pH and temperature not specified in the publication); 0.00036 mM for Abz-GFSPFRSLRI-Q-EDDnp (pH and temperature not specified in the publication); 0.0007 mM for Abz-MISLMKRP-Q-EDDnp (pH and temperature not specified in the publication); 0.0015 mM for Abz-FRSSR-Q-EDDnp (pH and temperature not specified in the publication); 0.009 mM for Abz-MISLMKLP-Q-EDDnp (pH and temperature not specified in the publication)
kcat: 0.02 s-1 for Abz-MISLMKLP-Q-EDDnp (pH and temperature not specified in the publication); 0.33 s-1 for Abz-MISLMKRP-Q-EDDnp (pH and temperature not specified in the publication); 1.6 s-1 for Abz-FRSSR-Q-EDDnp (pH and temperature not specified in the publication); 4.6 s-1 for Abz-GFSPFRSLRI-Q-EDDnp (pH and temperature not specified in the publication); 17.7 s-1 for Abz-GFSPFRSSRI-Q-EDDnp (pH and temperature not specified in the publication)
kcat/KM: 2 mM-1 s-1 for Abz-MISLMKLP-Q-EDDnp (pH and temperature not specified in the publication); 471 mM-1 s-1 for Abz-MISLMKRP-Q-EDDnp (pH and temperature not specified in the publication); 1067 mM-1 s-1 for Abz-FRSSR-Q-EDDnp (pH and temperature not specified in the publication); 12780 mM-1 s-1 for Abz-GFSPFRSLRI-Q-EDDnp (pH and temperature not specified in the publication); 88500 mM-1 s-1 for Abz-GFSPFRSSRI-Q-EDDnp (pH and temperature not specified in the publication)
Names used: EMSP1; HSCTE; KLK-L1 protein; KLK-L2 protein; KLK1 (isoform); KLK3 (isoform); KLK4 (isoform); KLK5 (isoform); KLK6 (isoform); neurosin; pancreatic/renal kallikrein; Prk; prokallikrein (zymogen); prostase; prostate specific antigen; protease M; PSA; zyme

Petraki, C.; Youssef, Y.M.; Dubinski, W.; Lichner, Z.; Scorilas, A.; Pasic, M.D.; Komborozos, V.; Khalil, B.; Streutker, C.; Diamandis, E.P.; Yousef, G.M. Evaluation and prognostic significance of human tissue kallikrein-related peptidase 10 (KLK10) in colorectal cancer (2012), Tumour Biol., 33, 1209-1214.
Organisms: Homo sapiens
Source tissue: colorectal cancer cell
Application: medicine (KLK10 expression and stage are independent predictors of unfavorable DFS and overall survival in colorectal cancer)
Names used: kallikrein-related peptidase 10; KLK10

Magnen, M.; Gueugnon, F.; Petit-Courty, A.; Baranek, T.; Sizaret, D.; Brewah, Y.A.; Humbles, A.A.; Si-Tahar, M.; Courty, Y. Tissue kallikrein (KLK1) regulates alveolar macrophage apoptosis early in influenza virus infection (2019), Am. J. Physiol. Lung Cell Mol. Physiol., 316, L1127-L1140 .
Organisms: Mus musculus
Protein: Klk1 (P15947)
Natural substrates and products: low-molecular-weight kininogen + H2O -> kallidin + kinin
Function: malfunction (enzyme inhibition accelerates the initial virus-induced apoptotic depletion of alveolar macrophages); physiological function (the enzyme regulates alveolar macrophage apoptosis early in influenza virus infection)
Expression: up-regulated (enzyme levels in lung tissue and in bronchoalveolar lavage fluid increase substantially during infection with influenza H3N2 virus)
Source tissue: alveolar macrophage; bronchoalveolar lavage fluid; lung
Names used: kallikrein 1; KLK1

BRENDA reference 752895
Organisms: Homo sapiens
Natural substrates and products: low-molecular-weight kininogen + H2O -> kallidin + kinin; prolactin + H2O -> lactin + ? (three cleavage sites between Arg174-Arg175, Lys185-Phe186 and Arg188-Cys189)
Localisation: Golgi apparatus
Source tissue: breast cancer cell
Names used: KLK1

Santos, J.A.; Kondo, M.Y.; Freitas, R.F.; dos Santos, M.H.; Ramalho, T.C.; Assis, D.M.; Juliano, L.; Juliano, M.A.; Puzer, L. The natural flavone fukugetin as a mixed-type inhibitor for human tissue kallikreins (2016), Bioorg. Med. Chem. Lett., 26, 1485-1489 .
Organisms: Homo sapiens
Substrates and products: Abz-KLRSSQ-EDDnp + H2O -> ?
Inhibitors (-): fukugetin (mixed-type inhibitor)
Ki: 0.0016 mM for fukugetin (isoform KLK2, at pH 7.5 and 37°C); 0.0036 mM for fukugetin (isoform KLK1, at pH 7.5 and 37°C)
IC50: 0.0032 mM for fukugetin (isoform KLK2, at pH 7.5 and 37°C); 0.0057 mM for fukugetin (isoform KLK1, at pH 7.5 and 37°C)
KM: 0.00062 mM for Abz-KLRSSQ-EDDnp (isoform KLK2, at pH 7.5 and 37°C); 0.00065 mM for Abz-KLRSSQ-EDDnp (isoform KLK1, at pH 7.5 and 37°C)
Names used: KLK1 (isoform); KLK2 (isoform)

Filippou, P.S.; Ren, A.H.; Bala, S.; Papaioannou, M.D.; Brinc, D.; Prassas, I.; Karakosta, T.; Diamandis, E.P. Biochemical characterization of human tissue kallikrein 15 and examination of its potential role in cancer (2018), Clin. Biochem., 58, 108-115 .
Organisms: Homo sapiens
Protein: KLK15 (Q9H2R5)
Substrates and products: the enzyme cleaves preferentially after arginine; QAR-7-amido-4-methylcoumarin + H2O -> QAR + 7-amino-4-methylcoumarin; VPR-7-amido-4-methylcoumarin + H2O -> VPR + 7-amino-4-methylcoumarin
Metals and ions: Ca2+ (Ca2+ enhances the enzyme activity at concentrations of 2.5 and 5 mM); Mg2+ has no significant effect on the enzyme activity
Activators (+): serpin A5 (about 120% activity at 0.5-1.0 mM)
Inhibitors (-): not inhibited by serpin A3; phenylmethylsulfonyl fluoride (about 50% residual activity at 2.5 mM); serpin A1 (about 40% residual activity at 0.002 mM); serpin F2 (about 50% residual activity at 0.002 mM); Zn2+ (about 20% residual activity at 0.5 mM)
IC50: 0.001 mM for serpin A1 (at pH 8.0 and 37°C)
Source tissue: PC-3 cell; prostate gland cancer cell
Post-translational modification: glycoprotein (the enzyme has two glycosylated sites within the active protease domain)
Subunits: x * 30000, deglycosylated protein, SDS-PAGE; x * 40000, glycosylated protein, SDS-PAGE
pH optimum: 7.5
pH range: 7-10 (about 35% activity at pH 7.0, about 90% activity at pH 8.0, about 55% activity at pH 9.0, about 35% activity at pH 10.0)
Cloning: expressed in Expi293 cells
Purification: HiTrap Q column chromatography
Names used: KLK15; tissue kallikrein 15

Liu, Y.; Lu, Z.; Cui, M.; Yang, Q.; Tang, Y.; Dong, Q. Tissue kallikrein protects SH-SY5Y neuronal cells against oxygen and glucose deprivation-induced injury through bradykinin B2 receptor-dependent regulation of autophagy induction (2016), J. Neurochem., 139, 208-220 .
Organisms: Homo sapiens
Function: physiological function (the enzyme protects SH-SY5Y neuronal cells against oxygen and glucose deprivation-induced injury through bradykinin B2 receptor-dependent regulation of autophagy induction. The enzyme decreases cell death caused by oxygen and glucose deprivation)
Source tissue: SH-SY5Y cell; urine
Purification: aprotinin-CH-Sepharose column chromatography and gel filtration
Names used: urinary kallidinogenase (precursor)

Chen, J.; Wu, J.; Wu, Q.; Hu, Z. Biosynthesis and secretion of human tissue kallikrein in transgenic Chlamydomonas reinhardtii (2018), Mar. Drugs, 16, E493 .
Organisms: Homo sapiens
Substrates and products: D-Val-Leu-Arg-4-nitroanilide + H2O -> D-Val-Leu-Arg + 4-nitroaniline
Subunits: x * 55000, SDS-PAGE; x * 31000, calculated from amino acid sequence
Cloning: expressed in Chlamydomonas reinhardtii
Names used: KLK1